Reaction: NADH (MNXM10) + beta-D-galactose (MNXM112) + H(+) (MNXM1) = galactitol (MNXM1233) + NAD(+) (MNXM8)
Mass and charge balanced.
Compounds:
- NADH (MNXM10; chebi:57945), C21H27N7O14P2, charge -2, SMILES NC(=O)C1=CN([C@@H]2O[C@H](COP(=O)([O-])OP(=O)([O-])OC[C@H]3O[C@@H](N4C=NC5=C4N=CN=C5N)[C@H](O)[C@@H]3O)[C@@H](O)[C@H]2O)C=CC1
- beta-D-galactose (MNXM112; chebi:27667), C6H12O6, charge 0, SMILES OC[C@H]1O[C@@H](O)[C@H](O)[C@@H](O)[C@H]1O
- H(+) (MNXM1; mnx:PROTON), H, charge 1, SMILES [H+]
- galactitol (MNXM1233; chebi:16813), C6H14O6, charge 0, SMILES OC[C@@H](O)[C@H](O)[C@H](O)[C@@H](O)CO
- NAD(+) (MNXM8; chebi:57540), C21H26N7O14P2, charge -1, SMILES NC(=O)C1=CC=C[N+]([C@@H]2O[C@H](COP(=O)([O-])OP(=O)([O-])OC[C@H]3O[C@@H](N4C=NC5=C4N=CN=C5N)[C@H](O)[C@@H]3O)[C@@H](O)[C@H]2O)=C1

The same reaction in each source database:
- ModelSEED: NADH + H+ + beta D-Galactose = NAD + Dulcose

Names: galactitol:NAD+ 1-oxidoreductase; R01093; aldose reductase
EC numbers: 1.1.1.21 (aldose reductase)
Source identifiers: ModelSEED rxn15122
MetaNetX MNXR173149
